Type: protein
Organism: Homo sapiens

Targets:
[this protein] down-regulates the activity of BMP2 (indirect). PMID 18032587
[this protein] down-regulates the activity of BMP4 (indirect). PMID 18032587
[this protein] down-regulates the activity of BMP7 (indirect). PMID 18032587
[this protein] down-regulates the activity of WNT1 (indirect). PMID 22829579
[this protein] down-regulates the activity of WNT10A (indirect). PMID 22829579
[this protein] down-regulates the activity of WNT10B (indirect). PMID 22829579
[this protein] down-regulates the activity of WNT11 (indirect). PMID 22829579
[this protein] down-regulates the activity of WNT16 (indirect). PMID 22829579
[this protein] down-regulates the activity of WNT2 (indirect). PMID 22829579
[this protein] down-regulates the activity of WNT2B (indirect). PMID 22829579
[this protein] down-regulates the activity of WNT3 (indirect). PMID 22829579
[this protein] down-regulates the activity of WNT3A (indirect). PMID 21113658
[this protein] down-regulates the activity of WNT4 (indirect). PMID 22829579
[this protein] down-regulates the activity of WNT5A (indirect). PMID 22829579
[this protein] down-regulates the activity of WNT5B (indirect). PMID 22829579
[this protein] down-regulates the activity of WNT7A (indirect). PMID 22829579
[this protein] down-regulates the activity of WNT7B (indirect). PMID 22829579
[this protein] down-regulates the activity of WNT8A (indirect). PMID 21113658
[this protein] down-regulates the activity of WNT9B (indirect). PMID 22829579

Regulator: SOSTDC1
Identifier: Q6X4U4
Protein name: Sclerostin domain-containing protein 1